Aminopyrine
Mus musculus, Comparative Toxicogenomics Database, MeSH D000632

Effects on cell and tissue processes:
- [Pargyline results in decreased oxidative demethylation] which results in decreased metabolism of Aminopyrine, in Brain, Neurons (PMID 1933335)
- [Selegiline results in decreased oxidative demethylation] which results in decreased metabolism of Aminopyrine, in Brain, Neurons (PMID 1933335)
